PDCD6IP (Homo sapiens): relations recorded in PhosphoSitePlus

PDCD6IP has its phosphorylation controlled by SRC [PMID 12771190, 15557335, 20190765, 25814448, 27251275, 34688656].